Fructose-2,6-bisphosphatase (FBP26, YJL155C, UniProt P32604)

Organism: Saccharomyces cerevisiae S288C
EC: 3.1.3.46
General function: Involved in catalytic activity
Specific function: This is predominantly if not solely a fructose-2,6- bisphosphatase

Pathways
Fructose Metabolism (PW002390); Fructose and mannose metabolism (ec00051)

Reactions
D-Fructose 2,6-bisphosphate + water => phosphate + β-D-fructofuranose 6-phosphate
D-Fructose 2,6-bisphosphate + water => Fructose 6-phosphate + phosphate

Metabolites
D-Fructose 2,6-bisphosphate; Fructose 6-phosphate; water; phosphate; β-D-fructofuranose 6-phosphate

Gene Ontology
Function: adenyl nucleotide binding; adenyl ribonucleotide binding; ATP binding; phosphotransferase activity, alcohol group as acceptor; phosphofructokinase activity; catalytic activity; 6-phosphofructo-2-kinase activity; transferase activity; transferase activity, transferring phosphorus-containing groups; binding; nucleoside binding; purine nucleoside binding
Process: small molecule metabolic process; alcohol metabolic process; monosaccharide metabolic process; hexose metabolic process; fructose metabolic process; metabolic process; fructose 2,6-bisphosphate metabolic process

References
PMID 1322693, PMID 8641269, PMID 14562106, PMID 17330950, PMID 17563356, PMID 18407956